Organism: Mus musculus

Receptors in cell-cell communication lists:
Erbb2 (Receptor tyrosine-protein kinase erbB-2): listed by OmniPath ligrecextra; PMID 32196115
Erbb3 (Receptor tyrosine-protein kinase erbB-3): listed by OmniPath ligrecextra; stimulation; PMID 9168115, 9168114, 7514177, 23331499, 15358134
Erbb4 (Receptor tyrosine-protein kinase erbB-4): listed by OmniPath ligrecextra; stimulation; PMID 9168115, 7477375, 9168114, 23331499, 14967450, 15358134

Ligand: D3YZR2